Defective Mismatch Repair Associated With MLH1

Organism: Homo sapiens
Source: Reactome R-HSA-5545483

The MLH1:PMS2 complex is homologous to the E. coli MutL gene and is involved in DNA mismatch repair. Heterozygous mutations in the MLH1 gene result in hereditary nonpolyposis colorectal cancer-2 (Papadopoulos et al., 1994).
PMID: 12419761

Parent pathway: Diseases of Mismatch Repair (MMR)

Steps:

Reaction 1: MLH1 variants-defective DNA mismatch repair
Failed reaction: it does not take place, and no products form. Normal inputs: PMS2 + MLH1 Variants
Location: nucleoplasm
MLH1 heterodimerizes with PMS2 to form MutL alpha, a component of the post-replicative DNA mismatch repair system (MMR). This system assembles in a stepwise fashion, with the MutL complex recruited after the the dsDNA mismatch has been identified.
Two representative MLH1 variants are described, MLH1 HIS329PRO and MLH1 SER252TER. The MLH1 HIS329PRO variant was identified in a family that fulfilled the Amsterdam criteria (a set of diagnostic criteria used to help identify families likely to carry gene variants predisposing them to hereditary nonpolyposis colorectal cancer (HNPCC)) of HNPCC as well as its identification as a his329-to-pro germline mutation (Vasen et al., 1991, Wang et al. 1997). The mutations' pathogenic significance was supported by the identification of the same missense mutation as a somatic event ('second hit') in colonic tumors of 2 other HNPCC patients who had germline mutations at different sites of the MLH1 gene.
The MLH1 SER252TER variant was identified in a colorectal tumor cell line manifesting microsatellite instability (Papadopoulos et al, 1994). Sequence analysis of the cDNA revealed a C-to-A transversion at codon 252, resulting in the substitution of a stop codon for serine.
Where:
  MLH1 Variants = any of MLH1 H329P, MLH1 S252*
PMID: 8128251, 10783165

Participating genes (2): MLH1, PMS2